Anoxia-Reoxygenation Regulates Mitochondrial Dynamics through the Hypoxia Response Pathway, SKN-1/Nrf, and Stomatin-Like Protein STL-1/SLP-2
Anoxia-Reoxygenation Regulates Mitochondrial Dynamics through the Hypoxia Response Pathway, SKN-1/Nrf, and Stomatin-Like Protein STL-1/SLP-2. Piya Ghose, et al. PLoS Genet. 2013 Dec;9(12):e1004063. PMC3873275, F10

Under conditions of normoxia in wild-type neurons, mitochondria undergo a balance of fission and fusion. Exposure to anoxia shifts the balance towards smaller and fewer mitochondria by promoting the canonical fission process. Reoxygenation shifts the balance back towards elongated mitochondria by promoting the canonical fusion process. Depending on the dual activities of the hypoxia response pathway (EGL-9 and HIF-1) and the oxidative stress pathway (SKN-1 and STL-1), reoxygenation can trigger hyperfusion, rapidly resulting in enlarged mitochondria. Mitochondrial dynamics in turn affect the suspended animation behavior of the animal. Hyperfused mitochondria, perhaps through a more efficient generation of ATP, allow neurons to rapidly resume function and rapidly re-emerge from suspended animation. Green ellipses indicate mitochondria distributed along neurites. Arrows indicate stimulatory interactions, whereas T-bars indicate inhibitory interactions.
